MNXR205815: reaction in the MetaNetX namespace

Reaction: compound 0048591 + NADP(+) + H2O = ibuprofen + O2 + NADPH
Mass and charge balanced.
Compounds:
- compound 0048591 (MNXM1372316; envipathM:650babc9-9d68-4b73-9332-11972ca26f7b/compound/0adb5dbd-e248-42fe-9361-5c600e39b0f4), C13H17O3, charge -1, SMILES CC(C)CC1=CC=C(C(CO)C(=O)[O-])C=C1
- NADP(+) (MNXM5; chebi:58349), C21H25N7O17P3, charge -3, SMILES NC(=O)C1=CC=C[N+]([C@@H]2O[C@H](COP(=O)([O-])OP(=O)([O-])OC[C@H]3O[C@@H](N4C=NC5=C4N=CN=C5N)[C@H](OP(=O)([O-])[O-])[C@@H]3O)[C@@H](O)[C@H]2O)=C1
- H2O (WATER; mnx:WATER), H2O, charge 0, SMILES [H]O[H]
- ibuprofen (MNXM724821; chebi:5855), C13H18O2, charge 0, SMILES CC(C)CC1=CC=C(C(C)C(=O)O)C=C1
- O2 (MNXM735438; chebi:15379), O2, charge 0, SMILES O=O
- NADPH (MNXM738702; chebi:57783), C21H26N7O17P3, charge -4, SMILES NC(=O)C1=CN([C@@H]2O[C@H](COP(=O)([O-])OP(=O)([O-])OC[C@H]3O[C@@H](N4C=NC5=C4N=CN=C5N)[C@H](OP(=O)([O-])[O-])[C@@H]3O)[C@@H](O)[C@H]2O)C=CC1

The same reaction in each source database:
- VMH IBUP_RCYP3hep: O2 + h + Nicotinamide adenine dinucleotide phosphate - reduced + ibuprofen-R => Water + Nicotinamide adenine dinucleotide phosphate + 3-hydroxy R-ibuprofen
